Many ways to inactivate the p53 pathway in cancer
Uncovering the role of p53 splice variants in human malignancy: a clinical perspective. Sylvanie Surget, et al. Onco Targets Ther. 2014;7:57-68. PMC3872270, F2

Many ways to inactivate the p53 pathway in cancer. The p53 pathway can be inactivated directly by mutation, deletion, or methylation of TP53, or indirectly by mutation (*) of mediators of the p53 pathway, proteins encoded by viruses, or a nuclear exclusion of p53.Abbreviations: ATM, ataxia telangiectasia mutated; MDM2, mouse double minute 2; PTEN, phosphatase and tensin homolog.

Automatic matches of the figure's words to Homo sapiens gene names (unchecked): ATM, TP53, MDM2, PTEN
